Reaction: nicotinamide = C00153_biomass
Not balanced or not checked.
Compounds:
- nicotinamide (MNXM216; chebi:17154), C6H6N2O, charge 0, SMILES NC(=O)C1=CC=CN=C1
- C00153_biomass (MNXM496858; seedM:cpd29939)

The same reaction in each source database:
- ModelSEED: Nicotinamide = C00153_biomass

Names: V0007

Source identifiers: ModelSEED rxn31743
MetaNetX MNXR180047
